MNXR202097: reaction in the MetaNetX namespace

Reaction: PMF (MNXM01) [side 1] + a 1-acyl-sn-glycero-3-phosphocholine (MNXM1108002) [side 1] = PMF (MNXM01) [side 2] + a 1-acyl-sn-glycero-3-phosphocholine (MNXM1108002) [side 2]
Mass and charge balanced. Transport between compartments.
Compounds:
- PMF (MNXM01; mnx:PMF), H, charge 1, SMILES [H+]
- a 1-acyl-sn-glycero-3-phosphocholine (MNXM1108002; chebi:58168), C9H19NO7P*, charge 0, SMILES [*]C(=O)OC[C@@H](O)COP(=O)([O-])OCC[N+](C)(C)C

The same reaction in each source database:
- Rhea 74435: a 1-acyl-sn-glycero-3-phosphocholine(out) + H(+)(out) = a 1-acyl-sn-glycero-3-phosphocholine(in) + H(+)(in)
